Pathway figure: Warts, hypogammaglobulinemia, infections, and myelokathexis (WHIM) mutations in the cytoplasmic region of the cysteine-X-cysteine chemokine receptor CXCR4 result in gain-of-function
Paper: Adaptive Immunodeficiency in WHIM Syndrome. Shamik Majumdar, et al. Int J Mol Sci. 2019 Jan;20(1):3. PMC6337672, F1

Caption: Warts, hypogammaglobulinemia, infections, and myelokathexis (WHIM) mutations in the cytoplasmic region of the cysteine-X-cysteine chemokine receptor CXCR4 result in gain-of-function. Upon CXCL12 binding, CXCR4 undergoes conformational changes and the intracellular trimeric G-protein is activated. The Gα subunit dissociates from the βγ-subunit and various pathways including the Ras/Raf/ERK (extracellular regulated kinase), PI3K (phosphoinositide 3-kinase), PLC (phospholipase C), PKC (protein kinase C), and mitogen associated protein kinase (MAPK) pathways are activated. These subsequently result in chemotaxis, increased proliferation, and cell survival []. β-arrestin 2 also augments chemotaxis by enhancing p38 MAPK activation [,]. Inhibition of CXCR4 signaling occurs by the β-arrestin pathway. CXCL12 binding recruits GPCR kinase (GRK), which induces site-specific phosphorylation at the C-terminus of CXCR4. β-arrestin associates with CXCR4 and triggers receptor internalization. Subsequently, either the chemokine receptor is recycled back to the cell surface or it is degraded by the proteasome. In WHIM syndrome, most mutations cause truncation of the C-terminus of CXCR4 and the phosphorylation sites of GRK for β-arrestin docking are no longer available, leading to reduced desensitization and prolonged signaling [,]. The blue arrows indicate induction, while the red “T” bar denotes inhibition.
